4,4-dihydroxy-beta,beta-carotene (cpd32040) in ModelSEED biochemistry

formula C40H56O2, charge 0, mass 568.881; SMILES CC1=C(/C=C/C(C)=C/C=C/C(C)=C/C=C/C=C(C)/C=C/C=C(C)/C=C/C2=C(C)C(O)(O)CCC2(C)C)C(C)(C)CCC1; InChIKey NMQZISAUULLQSP-QQGJMDNJSA-N

Synonyms: 4,4-dihydroxy-all-trans-beta-carotene; 4,4-dihydroxy-beta-carotene

MetaCyc CPD-20421; ChEBI 140678

Formed in:
- O2 + Donor-H2 + 4-hydroxy-beta,beta-carotene <=> H2O + Acceptor + 4,4-dihydroxy-beta,beta-carotene (rxn41570)
- O2 + 2 H+ + Donor-H2 + 4-hydroxy-beta,beta-carotene <=> H2O + Sulfur-Acceptors + 4,4-dihydroxy-beta,beta-carotene (rxn54146)
Consumed in:
- 4,4-dihydroxy-beta,beta-carotene => H2O + Echinenone (rxn42730)